PRKCA: innate immunity interactions
Curated in InnateDB. Organism: Homo sapiens.

PIN1 physically associates with PRKCA (physical association). anti bait coimmunoprecipitation, eosinophilic myeloblast, peripheral blood, PMID 18188456
PLA2G4A physically associates with PRKCA (physical association). anti bait coimmunoprecipitation, monocyte, peripheral blood, PMID 16963226
PRKCA and PPP2R4 physically associate with PIN1 (physical association). anti bait coimmunoprecipitation, eosinophilic myeloblast, peripheral blood, PMID 18188456
PRKCA phosphorylates PLA2G4A (phosphorylation reaction; PRKCA as enzyme, PLA2G4A as enzyme target). in-gel kinase assay, PMID 16963226